mycophenolate (Homo sapiens): relations recorded in HumanCyc
These relations were computed from reaction records, so a cited paper may support only one of the underlying steps.

mycophenolate is produced from mycophenolic acid O-acyl-glucuronide(1-).